# Phosphate acetyltransferase (pta, b2297, UniProt P0A9M8); also called Phosphotransacetylase

Organism: Escherichia coli K-12 MG1655
EC: 2.3.1.8
Location: Cytoplasm (Potential)
General function: Involved in phosphate acetyltransferase activity
Specific function: Acetyl-CoA + phosphate = CoA + acetyl phosphate

## Reactions
Propionyl-CoA + Phosphate => Coenzyme A + propanoyl phosphate + Propanoyl phosphate

## Metabolites
Acetyl-CoA; Acetylphosphate; Coenzyme A; Inorganic phosphate; Phosphate; Propanoyl phosphate; Propionyl-CoA

## Gene Ontology
Function: acetyltransferase activity; acyltransferase activity; catalytic activity; transferase activity; transferase activity, transferring acyl groups; transferase activity, transferring acyl groups other than amino-acyl groups
Process: metabolic process

## References
PMID 9278503, PMID 16738553, PMID 7883769, PMID 2536666, PMID 7918659, PMID 9205837